Protein interaction network of MMPs, collagen II and aggrecan
Karacoline, identified by network pharmacology, reduces degradation of the extracellular matrix in intervertebral disc degeneration via the NF-κB signaling pathway. Xiaoli Zhou, et al. J Pharm Anal. 2020 Feb;10(1):13-22. PMC7037626, F1

(A) Protein interaction network of MMPs, collagen II and aggrecan. The size of each dot indicates how much it interacts with other proteins. (B) Molecular formula of karacoline. (C) Effect of karacoline on TNF-α-induced NF-κB signaling pathway activation.

Automatic matches of the figure's words to Homo sapiens gene names (unchecked): MMP20, ADAMTS1, CHAD, MMP19, CXCL12, LGALS3, ACAN, ITGA2B, FN1, PRELP, MMP26, MMP2, CRP, LUM, SPARC, MAG, MMP17, BMP2, TIMP2, UMOD, FASLG, PCOLCE, HBEGF, ITGAV, MBP, MMP3, BCAN, TNR, CAV1, ADAMTS4, NGF, HAPLN1, LPA, PLAUR, PZP
Automatic matches of the figure's words to Mus musculus gene names (unchecked): Mmp20, Adamts1, Chad, Mmp19, Cxcl12, Lgals3, Acan, Itga2b, Fn1, Prelp, Mmp2, Crp, Lum, Sparc, Mag, Mmp17, Bmp2, Timp2, Umod, Pcolce, Hbegf, Itgav, Mbp, Mmp3, Bcan, Tnr, Cav1, Adamts4, Ngf, Hapln1, Mmp10, Thbs2, Plaur, Pzp2, oh, Mmp14
